aurachin RE biosynthesis (MetaCyc pathway; reactions matched in BKMS-react)

1. ATP + anthranilate + CoA = AMP + diphosphate + anthraniloyl-CoA
   enzyme: medium-chain acyl-CoA ligase (EC 6.2.1.2) [Homo sapiens ACSM2A, ACSM2B, ACSF2, ACSL3, ACSL6, ACSM1, ACSM3, ACSM4, ACSM5, ACSM6; Mus musculus Acsf2, Acsl3, Acsl6, Acsm1, Acsm2, Acsm3, Acsm4, Acsm5; Arabidopsis thaliana AAE11, AAE7]; benzoate-CoA ligase (EC 6.2.1.25) [Homo sapiens ACSM2A, ACSM2B, ACSM1; Mus musculus Acsm1, Acsm2; Arabidopsis thaliana AAE20]; anthranilate-CoA ligase (EC 6.2.1.32)
   note: natural substrates
   ids: KEGG R00982; MetaCyc AMINOBENZCOALIG-RXN; BRENDA BR48384
2. Anthraniloyl-CoA + 2 Malonyl-CoA <=> 2-Methylquinolin-4-ol + 3 CO2 + 3 CoA
   enzyme:  (EC 2.3.1)
   note: natural substrates
   ids: MetaCyc RXN-15021
3. 2-Methylquinolin-4-ol + trans,trans-Farnesyl diphosphate <=> Aurachin D + Diphosphate
   enzyme:  (EC 2.5.1)
   note: natural substrates
   ids: MetaCyc RXN-15022
4. aurachin D + dioxygen + NADPH + H+ = 9'-hydroxy-aurachin D + H2O + NADP+
   enzyme:  (EC 1.14.13)
   note: natural substrates
   ids: MetaCyc RXN-15023
5. 9'-hydroxy-aurachin D + dioxygen + NADPH + H+ = aurachin RE + NADP+ + H2O
   enzyme:  (EC 1.14.13)
   note: natural substrates
   ids: MetaCyc RXN-15024
Gene names in square brackets are Swiss-Prot proteins with that EC number.